Caption: Biosynthetic pathway of the plant sterol precursor, cycloartenol, from mevalonate.
Paper: Brassinosteroids. Steven D. Clouse. Arabidopsis Book. 2011;9:e0151. PMC3268510, Figure 3
Pathway figure: Biosynthetic pathway of the plant sterol precursor, cycloartenol, from mevalonate
